Sulfur metabolism in Cereibacter sphaeroides
Subsystem of Imam2013 - Metabolic network in Rhodobacter sphaeroides (iRsp1140) (BioModels MODEL1304240000), a genome-scale metabolic model of Cereibacter sphaeroides. It holds 7 reactions and 7 genes.

reaction | equation | compartment | EC | gene rule | PMID
RXN0865: phosphoadenosine phosphosulfate reductase | Thioredoxin + 3'-Phosphoadenylylsulfate <-> Thioredoxindisulfide + Sulfite + Adenosine3',5'-bisphosphate + 2 H | cytosol | - | RSP_1941 | -
RXN0866: sulfite/nitrite reductase | Hydrogensulfide + 3 Oxidizedferredoxin + 3 H2O <-> Sulfite + 3 Reducedferredoxin + 8 H | cytosol | - | RSP_1942 | -
RXN1310: Thiosulfate/sulfite conversion | Thiosulfate <-> Sulfite + Sulfur | cytosol | - | ? | -
RXN1311: Sulfite oxidase | Sulfite + Oxygen + H2O <-> Sulfate + H2O2 | cytosol | - | RSP_1410 and RSP_1411 | -
RXN1817: ATP:sulfate adenylyltransferase | ATP + Sulfate + H <-> Diphosphate + Adenylylsulfate | cytosol | - | RSP_1575 | -
RXN1818: 3'-Phospho-5'-adenylyl sulfate 3'-phosphohydrolase | 3'-Phosphoadenylylsulfate + H2O <-> Adenylylsulfate + Orthophosphate | cytosol | - | RSP_1161 | -
RXN1770: thiosulfate:ferricytochrome-c oxidoreductase | 2 Thiosulfate + 2 Ferricytochromec <-> Tetrathionate + 2 Ferrocytochromec | cytosol | - | ? | -